# Fetidine
KEGG compound C09441

Properties
- Formula: C40H46N2O8
- Exact mass: 682.3254
- Mol weight: 682.80

Classification
- Phytochemical compounds > Alkaloids > Alkaloids derived from tyrosine > Isoquinoline alkaloids

Cross-references
- CAS: 7072-86-8
- PubChem: 11632
- KNApSAcK: C00001858
- NIKKAJI: J2.452.698D
